Variant: MACF1 mutation
KEGG variant 23499v1, Homo sapiens
Type: Loss of function
Gene: MACF1  microtubule-actin cross-linking factor 1 isoform 3

Variations:
* mutations; OmimVar: 608271

Networks:
* Cytoskeleton in neurons (nt06541)

Diseases:
* Lissencephaly (H00268)

References:
* Dobyns WB et al. MACF1 Mutations Encoding Highly Conserved Zinc-Binding Residues of the GAR Domain Cause Defects in Neuronal Migration and Axon Guidance. Am J Hum Genet 103:1009-1021 (2018) doi:10.1016/j.ajhg.2018.10.019
